SYT1 (SGD:S000006299)
Organism: Saccharomyces cerevisiae S288C
Type: Gene Ontology causal activity model

Annotated activities:
- SYT1 has guanyl-nucleotide exchange factor activity [PMID 10430582]
- SYT1 acts in vesicle-mediated transport [PMID 10430582]
- SYT1 acts in positive regulation of ARF protein signal transduction [PMID 20841378]
- SYT1 acts in exocytosis [PMID 10430582]
- SYT1 acts in protein localization to Golgi apparatus (input IMH1) [PMID 26966233]
- SYT1 acts in response to endoplasmic reticulum stress [PMID 26966233]
Other statements:
- SYT1 (located in Golgi membrane) [PMID 20841378]
- SYT1 (located in mitochondrion) [PMID 14576278]